The ATP-binding Cassette (ABC) Superfamily (TC 3.A.1) (part 5 of 20)
============================================================

Transporter Classification Database family. Class 3: Primary Active Transporters; subclass 3.A: P-P-bond-hydrolysis-driven transporters. Superfamily: AAA-ATPase Superfamily. 1075 transport systems.

3.A.1.5.26  The glutamine transporter, OppA (Dasgupta et al., 2010). OppA binds glutathione and the nanopeptide, bradykinin. Also regulates cytokine release, apoptosis and the innate immune response of macrophages infected with M. tuberculosis (Dasgupta et al., 2010).
Example: Peptide transporter of Mycobacterium tuberculosis OppA (R) (P66771) OppD (C) (P63395) OppC (M) (P66964) OppB (M) (P66966) [Bacteria]
Substrates: glutathione, bradykinin
Proteins: oppA (P66771) - Oligopeptide-binding protein OppA - Mycobacterium tuberculosis (strain CDC 1551 / Oshkosh) - 1 TMS - Cell membrane / Single-pass membrane protein; oppD (P63395) - Oligopeptide transport ATP-binding protein OppD - Mycobacterium tuberculosis (strain CDC 1551 / Oshkosh); oppC (P66964) - Oligopeptide transport system permease protein OppC - Mycobacterium tuberculosis (strain CDC 1551 / Oshkosh) - 6 TMS - Cell membrane / Multi-pass membrane protein; oppB (P66966) - Oligopeptide transport system permease protein OppB - Mycobacterium tuberculosis (strain CDC 1551 / Oshkosh) - 6 TMS - Cell membrane / Multi-pass membrane protein
PMIDs: 9634230, 12218036
Pfam: PF00496, PF00005, PF08352, PF00528

3.A.1.5.27  The glutathione uptake porter, DppBCDF with the glutathione binding protein, DppA (GbpA; HbpA). Takes up reduced (GSH) and oxidized (GSSG) but not bulky glutathione S conjugates or glutathione derivatives with C-terminal modifications (Vergauwen et al., 2010).
Example: DppABCDF of Haemophilus influenzae DppA (R) (P33950) DppB (M) (P45096) DppC (M) (P51000) DppD (C) (P45095) DppF (C) (P45094) [Bacteria]
Substrates: glutathione
Proteins: hbpA (P33950) - Heme-binding protein A - Haemophilus influenzae (strain ATCC 51907 / DSM 11121 / KW20 / Rd) - Cell inner membrane / Lipid-anchor; dppB (P45096) - Dipeptide transport system permease protein DppB - Haemophilus influenzae (strain ATCC 51907 / DSM 11121 / KW20 / Rd) - 6 TMS - Cell inner membrane / Multi-pass membrane protein; dppC (P51000) - Dipeptide transport system permease protein DppC - Haemophilus influenzae (strain ATCC 51907 / DSM 11121 / KW20 / Rd) - 5 TMS - Cell inner membrane / Multi-pass membrane protein; dppD (P45095) - Dipeptide transport ATP-binding protein DppD - Haemophilus influenzae (strain ATCC 51907 / DSM 11121 / KW20 / Rd) - Cell inner membrane / Peripheral membrane protein; dppF (P45094) - Dipeptide transport ATP-binding protein DppF - Haemophilus influenzae (strain ATCC 51907 / DSM 11121 / KW20 / Rd) - Cell inner membrane / Peripheral membrane protein
PMIDs: 1339409, 7542800, 2041470, 8550458
Pfam: PF00496, PF00528, PF00005, PF08352

3.A.1.5.28  The Nickel (Ni2+) uptake porter, NikZYXWV (Howlett et al., 2012).
Example: NikZYXWV of Campylobacter jejuni NikZ (R) (Q0P844) NikY (M) (Q0P845) NikX (M) (Q0P846) NikW (C) (Q0P847) NikV (C) (Q0P848) [Bacteria]
Substrates: nickel(2+)
Proteins: Cj1584c (Q0P844) - Putative peptide ABC-transport system periplasmic peptide-binding protein - Campylobacter jejuni subsp. jejuni serotype O:2 (strain NCTC 11168); Cj1583c (Q0P845) - Putative peptide ABC-transport system permease protein - Campylobacter jejuni subsp. jejuni serotype O:2 (strain NCTC 11168) - 6 TMS; Cj1582c (Q0P846) - Putative peptide ABC-transport system permease protein - Campylobacter jejuni subsp. jejuni serotype O:2 (strain NCTC 11168) - 6 TMS; Cj1581c (Q0P847) - Putative peptide ABC-transport system ATP-binding protein - Campylobacter jejuni subsp. jejuni serotype O:2 (strain NCTC 11168); Cj1580c (Q0P848) - Putative peptide ABC-transport system ATP-binding protein - Campylobacter jejuni subsp. jejuni serotype O:2 (strain NCTC 11168)
Structures: 4OET, 4OEU, 4OEV
PMIDs: 10688204
Pfam: PF00496, PF00528, PF00005

3.A.1.5.29  Probable xylan oligosaccharide porter (Conners et al. 2005). Induced by cylan and xylose. Regulated by xylose-responsive regulator XylR (Kazanov et al. 2012).
Example: XtpELKGF of Thermotoga maritima XtpE (R) (TM0056) (Q9WXR2) XtpL (C) (TM0057) (Q9WXR3) XtpK (C) (TM0058) (Q9WXR4) XtpG (M) (TM0059) (Q9WXR5) XtpF (M) (TM0060) (Q9WXR6) [Thermotogae]
Substrates: xylan
Proteins: Q9WXR2 - Oligopeptide ABC transporter, periplasmic oligopeptide-binding protein, putative - Thermotoga maritima (strain ATCC 43589 / MSB8 / DSM 3109 / JCM 10099) - 1 TMS; Q9WXR3 - Oligopeptide ABC transporter, ATP-binding protein - Thermotoga maritima (strain ATCC 43589 / MSB8 / DSM 3109 / JCM 10099); Q9WXR4 - Oligopeptide ABC transporter, ATP-binding protein - Thermotoga maritima (strain ATCC 43589 / MSB8 / DSM 3109 / JCM 10099); Q9WXR5 - ABC-type transporter, integral membrane subunit - Thermotoga maritima (strain ATCC 43589 / MSB8 / DSM 3109 / JCM 10099) - 7 TMS; Q9WXR6 - ABC-type transporter, integral membrane subunit - Thermotoga maritima (strain ATCC 43589 / MSB8 / DSM 3109 / JCM 10099) - 7 TMS
Structures: 5IPW

3.A.1.5.30  Putative fucose-glucose oligosaccharide porter. Binds xyloglucan hepta-, octa-, nonasaccharides with beta-1,4- tetraglucosyl backbones (Conners et al., 2005)
Example: GloEFGKL of Thermotoga maritima GloE (R) (TM0300) (Q9WYD6) GloF (M) (TM0301) (Q9WYD7) GloG (M) (TM0302) (Q9WYD8) GloK (C) (TM0303) (Q9WYD9) GloL (C) (TM0304) (Q9WYE0) [Thermotogae]
Substrates: xyloglucan
Proteins: Q9WYD6 - ABC-type transporter, periplasmic subunit - Thermotoga maritima (strain ATCC 43589 / MSB8 / DSM 3109 / JCM 10099) - 1 TMS; Q9WYD7 - ABC-type transporter, integral membrane subunit - Thermotoga maritima (strain ATCC 43589 / MSB8 / DSM 3109 / JCM 10099) - 6 TMS - Membrane / Multi-pass membrane protein; Q9WYD8 - ABC-type transporter, integral membrane subunit - Thermotoga maritima (strain ATCC 43589 / MSB8 / DSM 3109 / JCM 10099) - 6 TMS - Membrane / Multi-pass membrane protein; Q9WYE0 - Oligopeptide ABC transporter, ATP-binding protein - Thermotoga maritima (strain ATCC 43589 / MSB8 / DSM 3109 / JCM 10099)

3.A.1.5.31  Predicted galactoside porter. Induced by lactose (Conners et al., 2005)
Example: LtpE (R) (TM1199) Q9X0S6 LtpF (M) (TM1198) Q9X0S5 LtpG (M) (TM1197) Q9X0S4 LtpK (C) (TM1196) Q9X0S3 LtpL (C) (TM1194) Q9S5X6 3.A.1.6: The Sulfate/Tungstate Uptake Transporter (SulT) Family [Thermotogae]
Substrates: galactoside
Proteins: Q9X0S6 - ABC-type transporter, periplasmic subunit - Thermotoga maritima (strain ATCC 43589 / MSB8 / DSM 3109 / JCM 10099) - 1 TMS; Q9X0S5 - ABC-type transporter, integral membrane subunit - Thermotoga maritima (strain ATCC 43589 / MSB8 / DSM 3109 / JCM 10099) - 6 TMS - Membrane / Multi-pass membrane protein; Q9X0S4 - ABC-type transporter, integral membrane subunit - Thermotoga maritima (strain ATCC 43589 / MSB8 / DSM 3109 / JCM 10099) - 6 TMS - Membrane / Multi-pass membrane protein; Q9X0S3 - Oligopeptide ABC transporter, ATP-binding protein - Thermotoga maritima (strain ATCC 43589 / DSM 3109 / JCM 10099 / NBRC 100826 / MSB8)

3.A.1.5.32  ABC α-galactoside uptake porter. Most highly induced by stachyose (Andersen et al. 2012).
Example: ABC α-galactoside uptake porter of Lactobacillus acidophilus F0TFS5 (R) F0TFS6 (R) F0TFS7 (M) F0TFS8 (M) F0TFS9 (C) F0TFT0 (C) [Bacteria, Firmicutes]
Substrates: alpha-D-galactoside
Proteins: F0TFS5 - Oligopeptide ABC trasporter substrate binding protein - Lactobacillus acidophilus (strain 30SC) - 1 TMS; F0TFS6 - Oligopeptide ABC transporter substrate - Lactobacillus acidophilus (strain 30SC) - 1 TMS; F0TFS7 - Oligopeptide ABC transporter, permease protein - Lactobacillus acidophilus (strain 30SC) - 6 TMS - Membrane / Multi-pass membrane protein; F0TFS8 - Oligopeptide transport protein - Lactobacillus acidophilus (strain 30SC) - 6 TMS - Membrane / Multi-pass membrane protein; F0TFS9 - Oligopeptide ABC transporter ATP-binding protein - Lactobacillus acidophilus (strain 30SC); F0TFT0 - Oligopeptide ABC transporter - Lactobacillus acidophilus (strain 30SC)

3.A.1.5.33  The Nickel (Ni2+) uptake porter, NikABCDE (Hiron et al. 2010)
Example: NikABCDE of Staphylococcus aureus NikA (R) (G8V0I4) NikB (M) (I0C488) NikC (M) (I0C487) NikD (C) (I0C7E8) NikE (C) (I0C7E7) [Bacteria, Firmicutes]
Substrates: nickel(2+)
Proteins: G8V0I4 - Nickel ABC transporter, nickel/metallophore periplasmic binding protein - Staphylococcus aureus subsp. aureus 11819-97 - 1 TMS; I0C488 - NikB - Staphylococcus aureus subsp. aureus 71193 - 6 TMS; I0C487 - NikC - Staphylococcus aureus subsp. aureus 71193 - 5 TMS; I0C7E8 - NikD - Staphylococcus aureus subsp. aureus 71193; I0C7E7 - NikE - Staphylococcus aureus subsp. aureus 71193 - 1 TMS

3.A.1.5.34  Putative oligopeptide uptake porter. Induced by S-adenosylmethionine. Deletion caused impaired sporulation and impaired the enhancing activity of S-adenosylmethionine on actinorhodin (but not undecylprodigiosin) production (Shin et al. 2007).
Example: Putative oligopeptide uptake porter of Streptomyces coelicolor Sco_5476 (M) (O86571) Sco_5477 (R) (O86572) Sco_5478 (M) (O86573) Sco_5479 (C) (O86574) Sco_5480 (C) (O86575) [Bacteria, Actinobacteria]
Substrates: oligopeptide
Proteins: O86571 - Oligopeptide transport integral membrane protein - Streptomyces coelicolor (strain ATCC BAA-471 / A3(2) / M145) - 6 TMS; O86572 - Putative oligopeptide-binding lipoprotein - Streptomyces coelicolor (strain ATCC BAA-471 / A3(2) / M145) - 1 TMS; O86573 - Oligopeptide transport system integral membrane protein - Streptomyces coelicolor (strain ATCC BAA-471 / A3(2) / M145) - 7 TMS; O86574 - Oligopeptide ABC transporter ATP-binding protein - Streptomyces coelicolor (strain ATCC BAA-471 / A3(2) / M145); O86575 - Oligopeptide ABC transporter ATP-binding protein - Streptomyces coelicolor (strain ATCC BAA-471 / A3(2) / M145)

3.A.1.5.35  Putative peptide transporter encoded adjacent to the putative transport system with TC#3.A.1.5.36. The orthologue controls aerial mycelium formation in S. griseus (Akanuma et al. 2011).
Example: Sco_5117-Sco_5121 of Streptomyces coelicolor Sco_5117 (R) (Q9F353) Sco_5118 (M) (Q9F352) Sco_5119 (M) (Q9F351) Sco_5120 (C) (Q9F350) Sco_5121 (C) (Q9F349) [Bacteria, Actinobacteria]
Substrates: peptide
Proteins: Q9F353 - Putative peptide transport system secreted peptide-binding protein - Streptomyces coelicolor (strain ATCC BAA-471 / A3(2) / M145) - 1 TMS; Q9F352 - Putative peptide transport system integral membrane protein - Streptomyces coelicolor (strain ATCC BAA-471 / A3(2) / M145) - 6 TMS; Q9F351 - Putative peptide transport system integral membrane protein - Streptomyces coelicolor (strain ATCC BAA-471 / A3(2) / M145) - 6 TMS; Q9F350 - Putative peptide transport system ATP-binding protein - Streptomyces coelicolor (strain ATCC BAA-471 / A3(2) / M145); Q9F349 - Putative peptide transport system ATP-binding protein - Streptomyces coelicolor (strain ATCC BAA-471 / A3(2) / M145)

3.A.1.5.36  Peptide transporter encoded adjacent to the putative transport system with TC#3.A.1.5.35 (Akanuma et al. 2011). Induced by exogenous S-adenosylmethionine (SAM) at a concentration of 2muM which also enhanced antibiotic production and inhibited morphological development (Park et al. 2005). SAM can be imported into cells. Mutants in the bldK genes confer resistance to the toxic tripeptide, bialaphos (Nodwell et al. 1996).
Example: BldKA-D and Sco_5116 of Streptomyces coelicolor BldKA (Sco_5112) (M) (Q93IU3) BldKB (Sco_5113) (R) (Q93IU2) BldKC (Sco_5114) (M) (Q93IU1) BldKD (Sco_5115) (C) (Q93IU0) Sco_5116 (C) (Q8CJS2) [Bacteria, Actinobacteria]
Substrates: peptide
Proteins: Q93IU3 - BldKA, putative ABC transport system integral membrane protein - Streptomyces coelicolor (strain ATCC BAA-471 / A3(2) / M145) - 6 TMS; Q93IU2 - BldKB, putative ABC transport system lipoprotein - Streptomyces coelicolor (strain ATCC BAA-471 / A3(2) / M145) - 1 TMS; Q93IU1 - BldKC, putative ABC transport system integral membrane protein - Streptomyces coelicolor (strain ATCC BAA-471 / A3(2) / M145) - 6 TMS; Q93IU0 - BldKD, putative ABC transporter intracellular ATPase subunit - Streptomyces coelicolor (strain ATCC BAA-471 / A3(2) / M145); Q8CJS2 - Putative peptide transport system ATP-binding subunit - Streptomyces coelicolor (strain ATCC BAA-471 / A3(2) / M145)

3.A.1.5.37  The ABC BldKA-E (SGR_2418-2414) oligopeptide transport system. It controls aerial mycelium formation on glucose media. Probably involved in extracellular peptide signalling (Akanuma et al. 2011). Probably orthologous to 3.A.1.5.35.
Example: BldKA-E of Streptomyces griseus SGR_2417; BldKA (M) (B1W1M1) SGR_2418; BldKB (R) (B1W1M2) SGR_2419; BldKC (M) (B1W1M0) SGR_2420; BldKD (C) (B1W1L9) SGR_2421; BldKE (C) (B1W1L8) [Bacteria, Actinobacteria]
Substrates: oligopeptide
Proteins: B1W1M1 - Putative peptide ABC transporter permease protein - Streptomyces griseus subsp. griseus (strain JCM 4626 / NBRC 13350) - 6 TMS; B1W1M2 - Putative peptide ABC transporter substrate-binding protein - Streptomyces griseus subsp. griseus (strain JCM 4626 / NBRC 13350) - 1 TMS; B1W1M0 - Putative peptide ABC transporter permease protein - Streptomyces griseus subsp. griseus (strain JCM 4626 / NBRC 13350) - 6 TMS - Membrane / Multi-pass membrane protein; B1W1L9 - Putative peptide ABC transporter ATP-binding protein - Streptomyces griseus subsp. griseus (strain JCM 4626 / NBRC 13350) - 1 TMS; B1W1L8 - Putative peptide ABC transporter ATP-binding protein - Streptomyces griseus subsp. griseus (strain JCM 4626 / NBRC 13350)

3.A.1.5.38  The putative D-alanyl-D-alanyl dipeptide permease, DdpABCDF; encoded within an operon that includes the D-ala-D-ala peptidase, DdpX (VanX, YddT). May also interact with the YegQ peptidase (P76403).
Example: DdpABCDF of E. coli DdpA (R) DdpB (M) DdpC (M) DdpD (C) DdpF (C) [Bacteria, Proteobacteria]
Substrates: L-alanyl-L-alanine
Proteins: ddpA (P76128) - Probable D,D-dipeptide-binding periplasmic protein DdpA - Escherichia coli (strain K12) - 1 TMS - Periplasm; ddpB (P77308) - Probable D,D-dipeptide transport system permease protein DdpB - Escherichia coli (strain K12) - 7 TMS; ddpC (P77463) - Probable D,D-dipeptide transport system permease protein DdpC - Escherichia coli (strain K12) - 6 TMS; ddpD (P77268) - Probable D,D-dipeptide transport ATP-binding protein DdpD - Escherichia coli (strain K12) - Cell inner membrane / Peripheral membrane protein; ddpF (P77622) - Probable D,D-dipeptide transport ATP-binding protein DdpF - Escherichia coli (strain K12) - Cell inner membrane / Peripheral membrane protein

3.A.1.5.39  Di- and tri-peptide transporter, DppBCDF with periplasmic substrate binding receptors, A1, A3, A5, A7 and A9, each with differing specificities for peptides (Pletzer et al. 2014).
Example: Dpp transporter of Pseudomonas aeruginosa DppB, (M) DppC (M) DppD (C) DppF (C) DppA1 (R) DppA3 (R) DppA5 (R) DppA7 (R) DppA9 (R) [Bacteria, Proteobacteria]
Substrates: tripeptide, dipeptide
Proteins: W0WN20 - Dipeptide transport system permease protein dppB - Pseudomonas aeruginosa MH38 - 6 TMS; W0WJ90 - Dipeptide transport ATP-binding protein DppD - Pseudomonas aeruginosa MH38; W0WLZ8 - Dipeptide transport ATP-binding protein DppF - Pseudomonas aeruginosa MH38; W0WLZ1 - Periplasmic dipeptide transport protein - Pseudomonas aeruginosa MH38 - 1 TMS; W0WKZ8 - Periplasmic dipeptide transport protein - Pseudomonas aeruginosa MH38 - 1 TMS; W0WJ85 - Periplasmic dipeptide transport protein - Pseudomonas aeruginosa MH38 - 1 TMS; W0WL02 - Periplasmic dipeptide transport protein - Pseudomonas aeruginosa MH38; W0WQF0 - Periplasmic dipeptide transport protein - Pseudomonas aeruginosa MH38 - 1 TMS; W0WMS8 - Dipeptide transport system permease protein dppC - Pseudomonas aeruginosa MH38 - 5 TMS

3.A.1.5.40  Nickel uptake porter, NikAB(CD)E (Benoit et al. 2013).
Example: NikAB(CD)E of Helicobacter hepaticus NikA (R) NikB (M) NikCD (M-C) NikE (C) [Bacteria, Proteobacteria]
Substrates: nickel(2+)
Proteins: Q7VJ34 - Nickel transport system permease protein NikB - Helicobacter hepaticus (strain ATCC 51449 / 3B1) - 5 TMS - Membrane / Multi-pass membrane protein; Q93PJ7 - NikCD - Helicobacter hepaticus - 5 TMS; G5EB95 - Nickel transport ATP-binding protein NikE - Helicobacter hepaticus (strain ATCC 51449 / 3B1); Q7VJ33 - Nickel transport system periplasmic component NikA - Helicobacter hepaticus (strain ATCC 51449 / 3B1) - 1 TMS

3.A.1.5.41  Oligopeptide transporter, OppABCDF/MppA/YgiS. MppA is a murein peptide receptor, and YgiS is a bile acid (e.g., cholate, deoxycholate) receptor that may use the Opp system for uptake. YgiS mRNA is degraded by the toxin MgsR which is regulated by the antitoxin, MgsA and this loss of the mRNA protects the cell against bile acid stress (Kwan et al. 2015).
Example: OppABCDF/MppA/YgiS system of E. coli OppA (R) OppB (M) OppC (M) OppD (C) OppF (C) MppA (R) YgiS (R) [Bacteria, Proteobacteria]
Substrates: oligopeptide
Proteins: oppA (P23843) - Periplasmic oligopeptide-binding protein OppA - Escherichia coli (strain K12) - 1 TMS - Periplasm; oppB (P0AFH2) - Oligopeptide transport system permease protein OppB - Escherichia coli (strain K12) - 6 TMS - Cell inner membrane / Multi-pass membrane protein; oppC (P0AFH6) - Oligopeptide transport system permease protein OppC - Escherichia coli (strain K12) - 6 TMS - Cell inner membrane / Multi-pass membrane protein; oppD (P76027) - Oligopeptide transport ATP-binding protein OppD - Escherichia coli (strain K12) - Cell inner membrane / Peripheral membrane protein; oppF (P77737) - Oligopeptide transport ATP-binding protein OppF - Escherichia coli (strain K12) - Cell inner membrane / Peripheral membrane protein; mppA (P77348) - Periplasmic murein peptide-binding protein MppA - Escherichia coli (strain K12) - Periplasm; ygiS (Q46863) - Probable deoxycholate-binding periplasmic protein YgiS - Escherichia coli (strain K12) - 1 TMS - Periplasm
Structures: 3O9P, 4TOZ, 3TCF, 3TCG, 3TCH
PMIDs: 9495761, 9097039, 9278503, 16738553
Pfam: PF00496

3.A.1.5.42  Peptide transporter, SapABCDF
Example: SapABCDF of E. coli SapA (R) SapB (M) SapC (M) SapD (C) SapF (C) [Bacteria, Proteobacteria]
Substrates: peptide
Proteins: sapA (Q47622) - Probable ABC transporter periplasmic-binding protein SapA - Escherichia coli (strain K12) - 1 TMS; sapB (P0AGH3) - Putrescine export system permease protein SapB - Escherichia coli (strain K12) - 6 TMS - Cell inner membrane / Multi-pass membrane protein; sapC (P0AGH5) - Putrescine export system permease protein SapC - Escherichia coli (strain K12) - 6 TMS - Cell inner membrane / Multi-pass membrane protein; sapD (P0AAH4) - Putrescine export system ATP-binding protein SapD - Escherichia coli (strain K12) - Cell inner membrane / Peripheral membrane protein; sapF (P0AAH8) - Putrescine export system ATP-binding protein SapF - Escherichia coli (strain K12)

3.A.1.5.43  The metal-staphylopine (nicotianamine-like metalophore) complex uptake system, CntABCDF. Staphylopine binds divalent nickel, cobalt, zinc, copper and iron (Ghssein et al. 2016).
Example: Metal-staphylopine uptake system, CntABCDF of Staphylococcus aureus
Proteins: cntA (Q2FVE7) - Metal-staphylopine-binding protein CntA - Staphylococcus aureus (strain NCTC 8325 / PS 47) - 1 TMS; cntB (Q2FVE8) - Metal-staphylopine import system permease protein CntB - Staphylococcus aureus (strain NCTC 8325 / PS 47) - 6 TMS - Cell membrane / Multi-pass membrane protein; cntC (Q2FVE9) - Metal-staphylopine import system permease protein CntC - Staphylococcus aureus (strain NCTC 8325 / PS 47) - 5 TMS - Cell membrane / Multi-pass membrane protein; cntD (Q2FVF0) - Metal-staphylopine import system ATP-binding protein CntD - Staphylococcus aureus (strain NCTC 8325 / PS 47); cntF (Q2FVF1) - Metal-staphylopine import system ATP-binding protein CntF - Staphylococcus aureus (strain NCTC 8325 / PS 47) - 1 TMS
Structures: 5YH5, 5YH8, 5YHE, 5YHG

3.A.1.5.44  Peptide transporter, SapABCDF. Mutants are more sensitive than the wild type to wheat alpha-thionin and to snakin-1, which is the most abundant antimicrobial peptide from potato tubers. They were also less virulent than was the wild-type strain in potato tubers: lesion areas were 37% that of the control, and the growth rate was two orders of magnitude lower. Thus, the interaction of antimicrobial peptides from the host with the sapA-F operon from the pathogen plays a similar role in animal and in plant bacterial pathogenesis (López-Solanilla et al. 1998).
Example: SapABCDF of Dickeya chrysanthemi (Pectobacterium chrysanthemi) (Erwinia chrysanthemi) SapA, 540 aas, R SapB, 313 aas, M SapC, 296 aas, M SapD, 330 aas, C SapF, 269 aas, C [Bacteria, Proteobacteria]
Substrates: peptide
Proteins: O86187 - SapA protein - Dickeya chrysanthemi (Pectobacterium chrysanthemi) - 1 TMS; O86189 - SapC protein - Dickeya chrysanthemi (Pectobacterium chrysanthemi) - 6 TMS - Cell membrane / Multi-pass membrane protein; O86190 - SapD protein - Dickeya chrysanthemi (Pectobacterium chrysanthemi); O86191 - SapF protein - Dickeya chrysanthemi (Pectobacterium chrysanthemi); O86188 - SapB protein - Dickeya chrysanthemi (Pectobacterium chrysanthemi) - 6 TMS - Cell membrane / Multi-pass membrane protein

3.A.1.5.45  Uncharacterized 5 component peptide uptake transporter with a receptor, two transmembrane proteins and two ATPases, as is common for this family of ABC porters. The five genes encoding this system, from metagenomic data for an uncultured Lokiarchaeon, occur adjacent to each other in the genome (Zaremba-Niedzwiedzka et al. 2017).
Example: UP of Lokiarchaeum sp. GC14_75 [Archaea, Candidatus Lokiarchaeota]
Substrates: peptide
Proteins: KKK40959 - KKK40959.1 hypothetical protein Lokiarch_46850 - Lokiarchaeum sp. GC14_75 - 2 TMS; KKK40960 - KKK40960.1 Dipeptide transport system permease protein DppB - Lokiarchaeum sp. GC14_75 - 6 TMS; KKK40961 - KKK40961.1 putative D,D-dipeptide transport system permease protein DdpC - Lokiarchaeum sp. GC14_75 - 6 TMS; KKK40962 - KKK40962.1 Oligopeptide transport ATP-binding protein OppD - Lokiarchaeum sp. GC14_75 - 14 TMS; KKK40963 - KKK40963.1 Oligopeptide transport ATP-binding protein OppF - Lokiarchaeum sp. GC14_75 - 8 TMS

3.A.1.5.46  Putative oligopeptide transporter, OppA1A2BCDF. The two membrane proteins (OppB and OppC, of 564 and 670 aas with 13 and 15 TMSs, respectively (M-subunits)) and the two ATPases (C-subunits of 342 and 369 aas, respectively) map together, but the 4 potential receptors (R) map elsewhere on the chromosome. Two of them appear to be complete and have 734 and 738 aas, respectively, each with 2 TMSs, one N-terminal and one C-terminal. There are two other potential receptors that may not have complete sequences. They are OLS21443 (721 aas with only 1 C-terminal TMS) and OLS22122 (353 aas with only 1 N-terminal TMS).
Example: Putative oligopeptide transporter of six probable subunits, 2 Rs, 2 Ms, and 2 Cs, of Candidatus Heimdallarchaeota archaeon LC_3 (marine sediment metagenome) [Archaea, Candidatus Heimdallarchaeota]
Substrates: peptide
Proteins: OLS22413 - OLS22413.1 Dipeptide transport system permease protein DppB - Candidatus Heimdallarchaeota archaeon LC_3 - 13 TMS; OLS22414 - OLS22414.1 Glutathione transport system permease protein GsiD - Candidatus Heimdallarchaeota archaeon LC_3 - 15 TMS; OLS22415 - OLS22415.1 Oligopeptide transport ATP-binding protein OppD - Candidatus Heimdallarchaeota archaeon LC_3 - 2 TMS; OLS22416 - OLS22416.1 Oligopeptide transport ATP-binding protein OppF, partial - Candidatus Heimdallarchaeota archaeon LC_3 - 4 TMS; OLS28084 - OLS28084.1 hypothetical protein HeimC3_00440 - Candidatus Heimdallarchaeota archaeon LC_3 - 4 TMS; OLS25516 - OLS25516.1 hypothetical protein HeimC3_15050 - Candidatus Heimdallarchaeota archaeon LC_3 - 2 TMS

3.A.1.5.47  Peptide uptake porter, DppABCDF (Asai et al. 2018).
Example: DppABCDF of Treponema denticola [Bacteria, Spirochaetes]
Substrates: peptide
Proteins: TDE_RS05120 (Q73NT0) - Lipoprotein, putative - Treponema denticola (strain ATCC 35405 / CIP 103919 / DSM 14222) - 1 TMS; TDE_RS05125 (Q73NS9) - Oligopeptide/dipeptide ABC transporter, permease protein - Treponema denticola (strain ATCC 35405 / CIP 103919 / DSM 14222) - 6 TMS; TDE_RS05130 (Q73NS8) - Oligopeptide/dipeptide ABC transporter, permease protein - Treponema denticola (strain ATCC 35405 / CIP 103919 / DSM 14222) - 6 TMS - Cell membrane / Multi-pass membrane protein; TDE_RS05135 (Q73NS7) - Oligopeptide/dipeptide ABC transporter, ATP-binding protein - Treponema denticola (strain ATCC 35405 / CIP 103919 / DSM 14222); TDE_RS05140 (Q73NS6) - Oligopeptide/dipeptide ABC transporter, ATP-binding protein - Treponema denticola (strain ATCC 35405 / CIP 103919 / DSM 14222)

3.A.1.5.48  Putative peptide uptake porter, DppABCD where A is a periplasmic receptor (R) B and C are membrane proteins (M) and D is a cytoplasmic ATPase (C) (Mandal et al. 2021).
Example: 3.A.1.6: The Sulfate/Tungstate Uptake Transporter (SulT) Family [Bacteria, Terrabacteria group, DppABCD of Mycobacterium tuberculosis DppA, R, 541 aas, I6X811 DppB, M, 266 aas, L0TEV4 DppC, M, 308 aas, I6YGV9 DccD, C, 548 aas, I6Y482]
Substrates: peptide
Proteins: dppA (I6X811) - Probable periplasmic dipeptide-binding lipoprotein DppA - Mycobacterium tuberculosis (strain ATCC 25618 / H37Rv) - 1 TMS; dppC (L0TEV4) - Probable dipeptide-transport integral membrane protein ABC transporter DppC - Mycobacterium tuberculosis (strain ATCC 25618 / H37Rv) - 6 TMS - Cell membrane / Multi-pass membrane protein; dppB (I6YGV9) - Probable dipeptide-transport integral membrane protein ABC transporter DppB - Mycobacterium tuberculosis (strain ATCC 25618 / H37Rv) - 6 TMS - Cell membrane / Multi-pass membrane protein; dppD (I6Y482) - Probable dipeptide-transport ATP-binding protein ABC transporter DppD - Mycobacterium tuberculosis (strain ATCC 25618 / H37Rv)

3.A.1.5.49  YejABEF with four subunits as indicated with YejA, a periplasmic peptide binding protein of 610 aas and 1 N-terminal TMS, YejB, a membrane protein with 360 aas and 6 TMSs, YejE, a membrane protein with 377 aas and 6 TMSs, and YejF, and an ATPase with 542 aas.
Example: Bacteria Pseudomonadota YejABEF of Sinorhizobium meliloti (Rhizobium meliloti) 3.A.1.6: The Sulfate/Tungstate Uptake Transporter (SulT) Family
Substrates: peptide
Proteins: 7Z8E_A - A Chain A, ABC transporter substrate-binding protein - Sinorhizobium meliloti; RVM24494 - RVM24494.1 microcin C ABC transporter permease YejB - Sinorhizobium meliloti - 6 TMS; CCM69332 - CCM69332.1 Inner membrane ABC transporter permease protein yejE - Sinorhizobium meliloti Rm41 - 6 TMS; CCM69331 - CCM69331.1 putative ABC transporter ATP-binding protein YejF - Sinorhizobium meliloti Rm41

3.A.1.5.50  Peptide transporter, OppABCD of 591, 325, 291 and 612 aas with 1, 6, 6, and 0 TMSs, respectively. The high-resolution structures of Mycobacterium tuberculosis OppABCD in the resting state, oligopeptide-bound pre-translocation state, AMPPNP-bound pre-catalytic intermediate state and ATP-bound catalytic intermediate state has been obtained. The structures show an assembly of a cluster C SBP with its ABC translocator and a functionally required [4Fe-4S] cluster-binding domain in OppD (Yang et al. 2024).
Example: Bacteria Bacillati, Actinomycetota OppABCD of Mycobacterium tuberculosis 3.A.1.6: The Sulfate/Tungstate Uptake Transporter (SulT) Family
Substrates: peptide
Proteins: R4M537 - Periplasmic oligopeptide-binding lipoprotein oppA - Mycobacterium tuberculosis CAS/NITR204 - 1 TMS; A5U1Y1 - Peptide ABC transporter permease protein - Mycobacterium tuberculosis (strain ATCC 25177 / H37Ra) - 6 TMS - Cell membrane / Multi-pass membrane protein; A5U1X9 - Peptide ABC transporter ATP-binding protein - Mycobacterium tuberculosis (strain ATCC 25177 / H37Ra); oppC (P9WFZ9) - Oligopeptide transport system permease protein OppC - Mycobacterium tuberculosis (strain ATCC 25618 / H37Rv) - 6 TMS - Cell membrane / Multi-pass membrane protein

3.A.1.5.205  -6 amino acyl oligopeptide transporter AppA-F (Koide and Hoch, 1994).BacteriaAppABCDF of Bacillus subtilis AppA(R) (P42061) AppB(M) (P42062) AppC(M) (P42063) AppD(C) (P42064) AppF(C) (P42065)

Subfamily 3.A.1.6: The Sulfate/Tungstate Uptake Transporter (SulT) Family

3.A.1.6.1  Sulfate/thiosulfate porterProteobacteriaSbp (sulfate receptor)-CysP (thiosulfate receptor)-CysTWA of E. coli Sbp (R) CysP (R) CysT (M) CysW (M) CysA (C)
Substrates: sulfate, thiosulfate(2-)
Proteins: cysP (P16700) - Thiosulfate-binding protein - Escherichia coli (strain K12) - Periplasm; sbp (P0AG78) - Sulfate-binding protein - Escherichia coli (strain K12) - Periplasm; cysW (P0AEB0) - Sulfate transport system permease protein CysW - Escherichia coli (strain K12) - 6 TMS - Cell inner membrane / Multi-pass membrane protein; cysA (P16676) - Sulfate/thiosulfate import ATP-binding protein CysA - Escherichia coli (strain K12) - 1 TMS - Cell inner membrane / Peripheral membrane protein; cysU (P16701) - Sulfate transport system permease protein CysT - Escherichia coli (strain K12) - 6 TMS - Cell inner membrane / Multi-pass membrane protein
PMIDs: 3158524, 2002055, 8346018, 9278503, 16738553, 9298646, 8774726, 2188959, 9205837, 2188958, 15919996, 7665461
Pfam: PF01547, PF00528, PF00005

3.A.1.6.2  Tungstate porter. (TupA, the receptor, exhibits an extremely high affinity for tungstate (Kd <1 nM) and discriminates between tungstate and molybdate (Andreesen and Makdessi, 2007))FirmicutesTupABC of Eubacterium acidaminophilum TupA (R) TupB (M) TupC (C)
Substrates: tungstate
Proteins: tupC (Q93KD4) - Tungstate uptake system ATP-binding protein TupC - Peptoclostridium acidaminophilum (Eubacterium acidaminophilum); tupB (Q93KD5) - Tungstate uptake system permease protein TupB - Peptoclostridium acidaminophilum (Eubacterium acidaminophilum) - 5 TMS - Membrane / Multi-pass membrane protein; tupA (Q93KD6) - Tungstate-binding protein TupA - Peptoclostridium acidaminophilum (Eubacterium acidaminophilum) - 1 TMS - Cell membrane / Multi-pass membrane protein
PMIDs: 11292832
Pfam: PF01547, PF00528, PF00005

3.A.1.6.3  Sulfate porterActinobacteriaCysAWT SubI-sulfate porter of Mycobacterium tuberculosis CysA (C) CysW (M) CysT (M) SubI (R)
Substrates: sulfate
Proteins: cysA (P0A4W2) - Sulfate/thiosulfate import ATP-binding protein CysA - Mycobacterium tuberculosis (strain CDC 1551 / Oshkosh) - 1 TMS - Cell membrane / Peripheral membrane protein; subI (P71744) - SubI aka RV2400C aka MTCY253.21 aka MT2471 - Mycobacterium tuberculosis - 1 TMS - Membrane / Multi-pass membrane protein; cysT (P71745) - CysT aka RV2399C aka MTCY253.22 aka MT2470 - Mycobacterium tuberculosis - 6 TMS - Membrane / Multi-pass membrane protein; cysW (P71746) - CysW aka RV2398C aka MT2469 aka MTCY253.23 - Mycobacterium tuberculosis - 6 TMS - Membrane / Multi-pass membrane protein
Structures: 6DDN
PMIDs: 9634230, 12218036, 11929522, 19099550
Pfam: PF00005, PF03459, PF00528

3.A.1.6.4  Vanadate porter (Pratte and Thiel, 2006) (most similar to TupABC (3.A.1.6.2))CyanobacteriaVupABC of Anabaena variabilis ATCC29413 VupA (R) (ABA23645) VupB (M) (ABA23644) VupC (C) (ABA23643)
Substrates: vanadium oxoanion
Proteins: Q3M5U1 - Tungstate ABC transporter permease [Precursor] aka VupA - Anabaena variabilis (strain ATCC 29413 / PCC 7937) - 1 TMS; Q3M5U2 - Binding-protein-dependent transport systems inner membrane component aka VupB - Anabaena variabilis (strain ATCC 29413 / PCC 7937) - 5 TMS - Membrane / Multi-pass membrane protein; Q3M5U3 - ABC transporter-like aka VupC - Anabaena variabilis (strain ATCC 29413 / PCC 7937)
Pfam: PF00528, PF00005

3.A.1.6.5  Tungsten (KM=20pM)/molybdate (KM=10nM) porter (Bevers et al., 2006) Euryarchaeota
Example: WtpABC of Pyrococcus furiosus WtpA (R) (Q8U4K5) WtpB (M) (Q8U4K4) WtpC (C) (Q8U4K3)
Substrates: molybdate, tungstate
Proteins: wtpC (Q8U4K3) - Molybdate/tungstate import ATP-binding protein WtpC - Pyrococcus furiosus (strain ATCC 43587 / DSM 3638 / JCM 8422 / Vc1) - 2 TMS - Cell membrane / Peripheral membrane protein; wtpB (Q8U4K4) - Molybdate/tungstate transport system permease protein WtpB - Pyrococcus furiosus (strain ATCC 43587 / DSM 3638 / JCM 8422 / Vc1) - 6 TMS - Cell membrane / Multi-pass membrane protein; wtpA (Q8U4K5) - Molybdate/tungstate-binding protein WtpA - Pyrococcus furiosus (strain ATCC 43587 / DSM 3638 / JCM 8422 / Vc1) - 1 TMS - Cell membrane / Peripheral membrane protein
Structures: 3CG1
PMIDs: 16952940
Pfam: PF00005, PF03459, PF00528, PF01547

3.A.1.6.6  The Molybdate/Tungstate Transporter, ModA-C (Zhang and Gladyshev, 2008).
Example: ModABC of Pyrobaculum calidifontis ModA (R) (A3MW02) ModB (M) (A3MW01) ModC (C) (A3MW00) [Archaeon]
Substrates: molybdate, tungstate
Proteins: PCAL_RS07425 (A3MW00) - ABC transporter related - Pyrobaculum calidifontis (strain JCM 11548 / VA1) - Secreted; A3MW01 - Tungstate/molybdate transport system permease protein - Pyrobaculum calidifontis (strain JCM 11548 / VA1) - 6 TMS - Secreted; A3MW02 - Putative uncharacterized protein - Pyrobaculum calidifontis (strain JCM 11548 / VA1) - 1 TMS
Pfam: PF00005

3.A.1.6.7  The chloroplast sulfate transporter, SulP/SulP2/Sabc/Sbp
Example: Chloroplast sulfate uptake permease of Chlamydomonas reinhardtii SulP (M) (Q8RVC7) SulP2 (M) (Q6QJE2) Sabc (C) (Q6QJE1) Sbp (R) (Q6QJE0) [Algae]
Substrates: sulfate
Proteins: SULP1 (Q8RVC7) - Sulfate permease 1, chloroplastic - Chlamydomonas reinhardtii (Chlamydomonas smithii) - 6 TMS - Membrane / Multi-pass membrane protein; SULP2 (Q6QJE2) - Sulfate permease 2, chloroplastic - Chlamydomonas reinhardtii (Chlamydomonas smithii) - 6 TMS - Membrane / Multi-pass membrane protein; Q6QJE1 - Chloroplast ATP-binding protein - Chlamydomonas reinhardtii; Q6QJE0 - Chloroplast sulfate-binding protein - Chlamydomonas reinhardtii - 1 TMS
PMIDs: 12883888, 17932292, 15278455
Pfam: PF00528, PF00005, PF01547

3.A.1.6.8  Molybdate/tungstate transport system, ModABC (WtpABC) (ModA binds to ModBC with high affinity (0.11%u03BCM) and dissociates slowly; the complex is destabilized by nucleotide and substrate binding (Vigonsky et al. 2013).
Example: ModABC of Archeoglobus fulgidus ModB (M; 12 TMSs; type I fold) (O30143) ModC (C) (O30144) ModA (R) (O30142) 3.A.1.7: The Phosphate Uptake Transporter (PhoT) Family [Archaea]
Substrates: molybdate, tungstate
Proteins: wtpB (O30143) - Molybdate/tungstate transport system permease protein WtpB - Archaeoglobus fulgidus (strain ATCC 49558 / DSM 4304 / JCM 9628 / NBRC 100126 / VC-16) - 6 TMS - Cell membrane / Multi-pass membrane protein; wtpC (O30144) - Molybdate/tungstate import ATP-binding protein WtpC - Archaeoglobus fulgidus (strain ATCC 49558 / DSM 4304 / JCM 9628 / NBRC 100126 / VC-16) - 1 TMS - Cell membrane / Peripheral membrane protein; wtpA (O30142) - Molybdate/tungstate-binding protein WtpA - Archaeoglobus fulgidus (strain ATCC 49558 / DSM 4304 / JCM 9628 / NBRC 100126 / VC-16) - 1 TMS - Cell membrane / Peripheral membrane protein
Structures: 2ONK, 2ONR, 2ONS, 3CIJ

3.A.1.6.9  The putative molybdate, tungstate, selenite transporter, WtpBC (Kim and Whitman 1999).
Example: WtpBC of Methanocaldococcus jannaschii (Methanococcus jannaschii) [Archaea, Euryarchaeota]
Substrates: selenite(2-), molybdate, tungstate
Proteins: wtpC (Q58762) - Molybdate/tungstate import ATP-binding protein WtpC - Methanocaldococcus jannaschii (strain ATCC 43067 / DSM 2661 / JAL-1 / JCM 10045 / NBRC 100440) (Methanococcus jannaschii) - Cell membrane / Peripheral membrane protein; wtpB (Q58763) - Molybdate/tungstate transport system permease protein WtpB - Methanocaldococcus jannaschii (strain ATCC 43067 / DSM 2661 / JAL-1 / JCM 10045 / NBRC 100440) (Methanococcus jannaschii) - 6 TMS - Cell membrane / Multi-pass membrane protein; wtpA (Q58586) - Molybdate/tungstate-binding protein WtpA - Methanocaldococcus jannaschii (strain ATCC 43067 / DSM 2661 / JAL-1 / JCM 10045 / NBRC 100440) (Methanococcus jannaschii) - 1 TMS - Cell membrane / Peripheral membrane protein
Structures: 3CFZ

3.A.1.6.10  Tungstate uptake porter with three subunits, R, M and C (Mandal et al. 2019).
Example: Tungstate porter of Thermus thermophilus [Bacteria, Deinococcus-Thermus]
Proteins: Q5SM74 - ABC transporter, periplasmic binding protein - Thermus thermophilus (strain HB8 / ATCC 27634 / DSM 579); TTH_RS00365 (Q5SM73) - ABC transporter permease protein - Thermus thermophilus (strain HB8 / ATCC 27634 / DSM 579) - 5 TMS; TTH_RS00370 (Q5SM72) - ABC-transporter, ATP-binding subunit - Thermus thermophilus (strain HB8 / ATCC 27634 / DSM 579)

3.A.1.6.11  High affinity tungstate-specific uptake porter (Km = 1 pM) (Smart et al. 2009).
Example: Tungstate porter of Campylobacter jejuni TupA, R, 269 aas and 1 N-terminal TMS TupB, M, 239 aas and 6 TMSs TupC, C, 331 aa [Bacteria, Proteobacteria]
Substrates: sodium tungstate
Proteins: tupA (Q0P885) - Tungstate-binding protein TupA - Campylobacter jejuni subsp. jejuni serotype O:2 (strain ATCC 700819 / NCTC 11168); tupB (Q0P886) - Tungstate uptake system permease protein TupB - Campylobacter jejuni subsp. jejuni serotype O:2 (strain ATCC 700819 / NCTC 11168) - 6 TMS; tupC (Q0P887) - Tungstate uptake system ATP-binding protein TupC - Campylobacter jejuni subsp. jejuni serotype O:2 (strain ATCC 700819 / NCTC 11168)

3.A.1.6.12  Putative (partial) sulfate/thiosulfate uptake porter (Choi and Ford 2021). An ATPase and a membrane protein are known, but the other constituents are not known. These proteins are most similar to the chloroplast sulfate uptake transporter (TC# 3.A.1.6.7) in TCDB, but the receptor and one membrane constituent are not known.
Example: 3.A.1.7: The Phosphate Uptake Transporter (PhoT) Family [Eukaryota, Viridiplantae, CysA/CysT of Marchantia polymorpha (Liverwort) (Marchantia aquatica)]
Substrates: sulfate, thiosulfate(2-)
Proteins: cysA (P10091) - Sulfate/thiosulfate import ATP-binding protein CysA - Marchantia polymorpha (Common liverwort) (Marchantia aquatica) - 1 TMS - Plastid; cysT (P26246) - Probable sulfate transport system permease protein cysT - Marchantia polymorpha (Common liverwort) (Marchantia aquatica) - 7 TMS - Plastid / Multi-pass membrane protein